MNXR160070: Long O-antigen consisting of 25 repeat units group O:62 to lipopolysaccharide ligase

Reaction: Extracellular lipopolysaccharide group O:62 with a long O antigen polysaccharide + undecaprenyl diphosphate = Periplasmic O antigen group O:62 polysaccharide with a long chain length (25 repeat units) + Core oligosaccharide lipid A
Not balanced or not checked.
Compounds:
- Extracellular lipopolysaccharide group O:62 with a long O antigen polysaccharide (MNXM1092184; biggM:LPS62__L)
- undecaprenyl diphosphate (MNXM1364680; chebi:53042), C55H92O7P2, charge 0, SMILES CC(C)=CCCC(C)=CCCC(C)=CCCC(C)=CCCC(C)=CCCC(C)=CCCC(C)=CCCC(C)=CCCC(C)=CCCC(C)=CCCC(C)=CCOP(=O)(O)OP(=O)(O)O
- Periplasmic O antigen group O:62 polysaccharide with a long chain length (25 repeat units) (MNXM1092392; biggM:OA62__L)
- Core oligosaccharide lipid A (MNXM47647; biggM:colipa), C176H307N2O100P4, charge -7, SMILES CCCCCCCCCCCCCC(=O)OC(CCCCCCCCCCC)CC(=O)OC1C(NC(=O)CC(CCCCCCCCCCC)OC(=O)CCCCCCCCCCC)C(OCC2OC(OP(=O)([O-])O)C(NC(=O)CC(O)CCCCCCCCCCC)C(OC(=O)CC(O)CCCCCCCCCCC)C2O)OC(COC2(C(=O)[O-])CC(OC3(C(=O)[O-])CC(OC4(C(=O)[O-])CC(O)C(O)C(C(O)CO)O4)C(OC4OC(C)C(O)C(O)C4O)C(C(O)CO)O3)C(OC3OC(C(O)CO)C(OP(=O)([O-])O)C(OC4OC(C(O)COC5OC(C(O)CO)C(O)C(O)C5O)C(OP(=O)([O-])O)C(OC5OC(COC6OC(CO)C(O)C(O)C6O)C(O)C(OC6OC(CO)C(O)C(O)C6OC6OC(COC7OC(C(O)CO)C(O)C(O)C7O)C(O)C(O)C6O)C5O)C4O)C3O)C(C(O)CO)O2)C1OP(=O)([O-])O

The same reaction in each source database:
- BiGG OA62LL (Long O-antigen consisting of 25 repeat units group O:62 to lipopolysaccharide ligase): H+ + Undecaprenyl diphosphate + Extracellular lipopolysaccharide group O:62 with a long O antigen polysaccharide = Core oligosaccharide lipid A + Periplasmic O antigen group O:62 polysaccharide with a long chain length (25 repeat units)
